MNXR168826: reaction in the MetaNetX namespace

Reaction: 3beta-hydroxypregn-4-ene-20-one + NADP(+) = H(+) + progesterone + NADPH
Mass and charge balanced.
Compounds:
- 3beta-hydroxypregn-4-ene-20-one (MNXM146943; chebi:85899), C21H32O2, charge 0, SMILES CC(=O)[C@H]1CC[C@H]2[C@@H]3CCC4=C[C@@H](O)CC[C@]4(C)[C@H]3CC[C@]12C
- NADP(+) (MNXM5; chebi:58349), C21H25N7O17P3, charge -3, SMILES NC(=O)C1=CC=C[N+]([C@@H]2O[C@H](COP(=O)([O-])OP(=O)([O-])OC[C@H]3O[C@@H](N4C=NC5=C4N=CN=C5N)[C@H](OP(=O)([O-])[O-])[C@@H]3O)[C@@H](O)[C@H]2O)=C1
- H(+) (MNXM1; mnx:PROTON), H, charge 1, SMILES [H+]
- progesterone (MNXM730474; chebi:17026), C21H30O2, charge 0, SMILES CC(=O)[C@H]1CC[C@H]2[C@@H]3CCC4=CC(=O)CC[C@]4(C)[C@H]3CC[C@]12C
- NADPH (MNXM738702; chebi:57783), C21H26N7O17P3, charge -4, SMILES NC(=O)C1=CN([C@@H]2O[C@H](COP(=O)([O-])OP(=O)([O-])OC[C@H]3O[C@@H](N4C=NC5=C4N=CN=C5N)[C@H](OP(=O)([O-])[O-])[C@@H]3O)[C@@H](O)[C@H]2O)C=CC1

The same reaction in each source database:
- Rhea 46216: progesterone + NADPH + H(+) = 3beta-hydroxypregn-4-ene-20-one + NADP(+)
